Scheme of branch pathways of phenylpropanoid metabolism in plants leading to the synthesis of anthocyanins, flavonols, PAs, and lignin
Characterization of a Grapevine R2R3-MYB Transcription Factor That Regulates the Phenylpropanoid Pathway. Laurent Deluc, et al. Plant Physiol. 2006 Feb;140(2):499-511. PMC1361319, F1

Scheme of branch pathways of phenylpropanoid metabolism in plants leading to the synthesis of anthocyanins, flavonols, PAs, and lignin. Enzymes that function in multiple or specific pathways are indicated. Abbreviations are as follows: ANR, anthocyanidin reductase; ANS/LDOX, anthocyanidin synthase; CAD, cinnamyl alcohol dehydrogenase; C4H, cinnamate 4-hydroxylase; CCR, cinnamyl-CoA reductase; C3H, 4-coumarate 3-hydroxylase; 4CL, 4-coumarate-CoA ligase; CHS, chalcone synthase; CHI, chalcone isomerase; COMT, caffeic acid O-methyltransferase; DFR, dihydroflavonol 4-reductase; F3H, flavanone 3-hydroxylase; F3′H, flavonoid 3′-hydroxylase; F5H, ferulate 5-hydroxylase; FLS, flavonol synthase; 3GT (UFGT), UDPG-flavonoid-3-O-glucosyltransferase; LAR, leucoanthocyanidin reductase; LDOX, leucoanthocyanidin dioxygenase; PAL, Phe ammonia-lyase; 3RT, anthocyanidin-3-glucoside rhamnosyl transferase.

Automatic matches of the figure's words to Homo sapiens gene names (unchecked): COMT, CAD, C3
